L-histidine degradation into L-glutamate in Pseudomonas putida (strain GB-1)

Class: Amino-acid degradation

Sub-pathway: N-formimidoyl-L-glutamate from L-histidine
Step 2 of 3: Urocanate hydratase, gene hutU (PputGB1_5083), UniProt B0KM58, EC 4.2.1.49
  4-imidazolone-5-propanoate = trans-urocanate + H2O [RHEA:13101]
  Cofactors: NAD(+)
  Location: Cytoplasm
  Evidence for the pathway: by sequence model
Step 3 of 3: Imidazolonepropionase, gene hutI (PputGB1_5080), UniProt B0KM55, EC 3.5.2.7
  4-imidazolone-5-propanoate + H2O = N-formimidoyl-L-glutamate [RHEA:23660]
  Cofactors: Zn(2+), Fe(3+)
  Location: Cytoplasm
  Evidence for the pathway: by sequence model
